A biochemical reaction

Equation
L-Histidinol + 2 NAD+ + H2O <=> L-Histidine + 2 NADH + 2 H+

Compounds
- H2O (C00001, H2O)
- NAD+ (C00003, C21H28N7O14P2)
- NADH (C00004, C21H29N7O14P2)
- H+ (C00080, H)
- L-Histidine (C00135, C6H9N3O2)
- L-Histidinol (C00860, C6H11N3O)

Substrate-product pairs
- NAD+ / NADH (RC00001)
- L-Histidine / L-Histidinol (RC00463)

Pathways
- Biosynthesis of amino acids (map01230)

This reaction is L-histidinol:NAD+ oxidoreductase.
KEGG reaction R01158

Enzymes
- histidinol dehydrogenase (EC 1.1.1.23)

Orthologs
- histidinol dehydrogenase (hisD, K00013): Arabidopsis HDH; E. coli hisD
- phosphoribosyl-ATP pyrophosphohydrolase / phosphoribosyl-AMP cyclohydrolase / histidinol dehydrogenase (HIS4, K14152): budding yeast HIS4

Comment
- two-step reaction (see R03012+R01163)

Cross-references
- RHEA: 20644
